Signalling family: HH signalling
Organism: Homo sapiens
Source: CellChatDB v2

Ligand -> receptor pairs (+ joins subunits):
DHH -> PTCH1+SMO (secreted signaling; KEGG: hsa04340; PMID 25701396)
IHH -> PTCH1+SMO (secreted signaling; KEGG: hsa04340; PMID 25701396)
SHH -> PTCH1+SMO (secreted signaling; KEGG: hsa04340; PMID 25701396)
DHH -> PTCH2+SMO (secreted signaling; KEGG: hsa04340; PMID 25701396)
IHH -> PTCH2+SMO (secreted signaling; KEGG: hsa04340; PMID 25701396)
SHH -> PTCH2+SMO (secreted signaling; KEGG: hsa04340; PMID 25701396)

Co-stimulatory receptors: BOC, CDON, GAS1, LRP2
Co-inhibitory receptors: HHIP
Ligand-side genes: DHH (Desert hedgehog protein); IHH (Indian hedgehog protein); SHH (Sonic hedgehog protein)
Receptor genes: PTCH1 (Protein patched homolog 1); PTCH2 (Protein patched homolog 2); SMO (Protein smoothened)